Pathway figure: Contribution of bile acid metabolism to the pathogenesis of Clostridioides difficile infection
Paper: The contribution of bile acid metabolism to the pathogenesis of Clostridioides difficile infection. Benjamin H. Mullish, et al. Therap Adv Gastroenterol. 2021;14:17562848211017725. PMC8165815, F1

Caption: Schematic of gut microbiota–bile acid interactions in humans. The primary bile acids CA and CDCA are conjugated with taurine and glycine within the liver, and secreted through the biliary system into the small intestine. Once entering the distal gut, the enzyme BSH (found distributed widely amongst gut microbiome members) removes these taurine and glycine conjugates, reforming unconjugated CA and CDCA. Following on from this, the complex, multi-step process of 7-α-dehydroxylation also occurs through microbially derived enzymes, and converts primary to secondary bile acids (specifically, CA is converted to DCA, and CDCA is converted to LCA). A range of other microbially derived enzymes are also able to perform biotransformations upon primary bile acids, for example, 7 α/β-epimerisation to form ursodeoxycholic acid. TCA is the major endogenous trigger to Clostridioides difficile germination (with glycine as co-germinant); CA and DCA (at high concentrations) also trigger C. difficile germination. However, DCA and LCA at physiological concentrations inhibit TCA-mediated C. difficile germination,; these and other secondary bile acids also inhibit the vegetative growth and toxin activity of C. difficile.– CDCA also inhibits the germination of C. difficile. The altered bile acid milieu found in the CDI gut is also associated with reduced signalling via the FXR-FGF-19 pathway, which may exacerbate CDI via a number of routes (see main text). Green arrows, microbially mediated biotransformations; red dotted arrows, impacts of bile acids upon the life cycle of C. difficile; purple dotted arrows, impacts of bile acids upon the FXR pathway. Adapted from Mullish et al.BSH, bile salt hydrolase; CA, cholate, CDCA, chenodeoxycholate, DCA, deoxycholic acid; FGF, fibroblast growth factor; FXR, farnesoid X receptor; LCA, lithocholic acid; TCA, taurocholate.
